PLDN: innate immunity interactions
Curated in InnateDB. Organism: Homo sapiens.

PLDN interacts with ELAVL1 (physical association; PLDN rna). anti bait coimmunoprecipitation, epithelial cell, cervical cell line, PMID 19322201